Protein: Hist1h2ail1 (H3 clustered histone 10)
Species: Rattus norvegicus
Database: PhosphoSitePlus regulatory sites
Protein type: DNA-binding
UniProt: Q6LED0

Modified sites with a known effect (10):
- K4 trimethylation: ____ARTkQTARKST | domain Histone | process: chromatin organization, altered; transcription, induced | PMID 21779870
- K4 dimethylation: ____ARTkQTARKST | domain Histone | process: transcription, induced | PMID 19476549
- K9 dimethylation: RTKQTARkSTGGKAP | domain Histone | process: transcription, inhibited | PMID 19476549
- K9 acetylation: RTKQTARkSTGGKAP | domain Histone | function: molecular association, regulation | process: transcription, induced | other binding: DNA (induced) | PMID 16081763; 17495236; 19476549; 26298192
- S10 phosphorylation: TKQTARKsTGGKAPR | domain Histone | process: chromatin organization, altered; cytoskeletal reorganization; transcription, induced | note: correlated with nuclear infolding | PMID 17880897; 19940164
- T11 phosphorylation: KQTARKStGGKAPRK | domain Histone | function: acetylation | process: transcription, induced | PMID 33172955
- K14 acetylation: ARKSTGGkAPRKQLA | domain Histone | function: molecular association, regulation | process: chromatin organization, altered; transcription, induced; transcription, altered | other binding: DNA (induced) | PMID 17495236; 17628002; 17880897; 19476549; 19909801
- K27 acetylation: LATKAARkSAPATGG | domain Histone | function: molecular association, regulation | other binding: DNA (induced) | PMID 23382250
- K27 trimethylation: LATKAARkSAPATGG | domain Histone | process: apoptosis, altered | PMID 33321190
- S28 phosphorylation: ATKAARKsAPATGGV | domain Histone | process: transcription, induced | note: at c-Jun and PAI gene promoters | PMID 22025646
